IL5

Organism: Homo sapiens
Source: NetPath (Pathway Commons 12)

Steps (the source gives no order):

Reaction 1: Binding
Participants: CSF2RB, YWHAZ
References, PMID: 10477722

Reaction 2: Binding
Participants: SYK, LYN
References, PMID: 8666899

Reaction 3: Binding
Participants: HCK, CSF2RB
References, PMID: 11823534

Reaction 4: Binding
Participants: LYN, IL5RA
References, PMID: 11823534

Reaction 5: Binding
Participants: GRB2, SOS1
References, PMID: 7898932

Reaction 6: Binding
Participants: SOX4, SDCBP
References, PMID: 11498591

Reaction 7: Binding
Participants: CRKL, RAPGEF1
References, PMID: 10926930

Reaction 8: Binding
Participants: IL5
References, PMID: 2506168, 2215480, 7534492

Reaction 9: Binding
Participants: CRKL, STAT5B:STAT5A
Where:
  STAT5B:STAT5A = complex of STAT5B, STAT5A
References, PMID: 10926930

Reaction 10: Binding
References, PMID: 15630138

Reaction 11: Binding
Participants: JAK1, CSF2RB
References, PMID: 9516124

Reaction 12: Binding
Participants: JAK2, IL5RA
References, PMID: 9516124, 11823534

Reaction 13: Binding
Participants: LYN, CSF2RB
References, PMID: 8666899, 7722458, 11823534

Reaction 14: Binding
Participants: JAK1, IL5RA
References, PMID: 9516124

Reaction 15: Binding
Participants: LYN, UNC119
References, PMID: 12496276

Reaction 16: Binding
Participants: UNC119, IL5RA
References, PMID: 12496276

Reaction 17: Binding
Participants: IL5RA, IL5
References, PMID: 1732409, 8454628

Reaction 18: Binding
Participants: JAK2, DNM2
References, PMID: 16556602

Reaction 19: Binding
Participants: LYN, DNM2
References, PMID: 16556602

Reaction 20: Binding
Participants: IL5RA, DNM2
References, PMID: 16556602

Reaction 21: Binding
Participants: IL5RA:DNM2, CSF2RB
Where:
  IL5RA:DNM2 = complex of IL5RA, DNM2
References, PMID: 16556602

Reaction 22: Binding
Participants: CSF2RB, JAK2
References, PMID: 7602114

Reaction 23: Binding
Participants: IL5RA, SDCBP
References, PMID: 11498591

Reaction 24: Binding
Participants: GNB2L1 (RACK1), CSF2RB
References, PMID: 10490850

Reaction 25: Binding
Participants: SYK, CSF2RB
References, PMID: 8666899

Reaction 26: Transport
Moves between compartments (not named in the source): CTNNB1
References, PMID: 16684889

Reaction 27: Transport
Moves between compartments (not named in the source): IL5RA
References, PMID: 9237664

Reaction 28: Binding
Participants: CSF2RB, IL5RA:IL5 [plasma membrane]
Where:
  IL5RA:IL5 = complex of IL5RA, IL5
References, PMID: 12202242, 1833065

Reaction 29: Binding
Participants: HRAS, RAF1
References, PMID: 9516156

Reaction 30: Binding
Participants: SHC1, GRB2
References, PMID: 9448048, 7898932

Reaction 31: Binding
Participants: CSF2RB, IL5RA
References, PMID: 7935454, 9516124

Reaction 32: Binding
Participants: CSF2RB, PRKCB1
References, PMID: 10490850

Reaction 33: Binding
Participants: IL5RA, SOX4:SDCBP
Where:
  SOX4:SDCBP = complex of SOX4, SDCBP
References, PMID: 11498591

Reaction 34: Binding
Participants: SOCS1, JAK2
References, PMID: 10975987

Reaction 35: Transport
Moves between compartments (not named in the source): BAX
References, PMID: 11568012

Reaction 36: Transport
Moves between compartments (not named in the source): ALOX5
References, PMID: 10384149

Reaction 37: Transport
Moves between compartments (not named in the source): NFKB1
References, PMID: 16237950

Reaction 38: Transport
STAT5B:CRKL:STAT5A [cytoplasm] → STAT5B:CRKL:STAT5A [Nucleus]
Where:
  STAT5B:CRKL:STAT5A = complex of STAT5B, CRKL, STAT5A
References, PMID: 10926930

Reaction 39: Binding
Participants: PTPN11, GRB2
References, PMID: 9254654

Reaction 40: Transport
Moves between compartments (not named in the source): PRKCD
References, PMID: 15802551

Reaction 41: Binding
Participants: PTPN11, CSF2RB
References, PMID: 9254654

Reaction 42: Phosphorylation
IL5RA → IL5RA {phosphorylated}

Reaction 43: Phosphorylation
PLA2G4A → PLA2G4A {phosphorylated}

Reaction 44: Phosphorylation
IL2RB → IL2RB {phosphorylated}

Reaction 45: Phosphorylation
PTK2B → PTK2B {phosphorylated}
Catalyst: PIK3CG
References, PMID: 12429728

Reaction 46: Phosphorylation
AKT1 → AKT1 {phosphorylated}

Reaction 47: Phosphorylation
ELK1 → ELK1 {phosphorylated}

Reaction 48: Phosphorylation
SHC1 → SHC1 {phosphorylated}

Reaction 49: Phosphorylation
STAT5A → STAT5A {O4'-phospho-L-tyrosine at 694}

Reaction 50: Phosphorylation
STAT5B → STAT5B {phosphorylated}

Reaction 51: Phosphorylation
SHC2 → SHC2 {phosphorylated}

Reaction 52: Phosphorylation
MAPK3 → MAPK3 {phosphorylated}

Reaction 53: Phosphorylation
VAV1 → VAV1 {phosphorylated}

Reaction 54: Phosphorylation
CSF2RB → CSF2RB {phosphorylated} [plasma membrane]

Reaction 55: Phosphorylation
DNM2 → DNM2 {phosphorylated}

Reaction 56: Phosphorylation
MAPK1 → MAPK1 {phosphorylated}

Reaction 57: Phosphorylation
PTPN6 → PTPN6 {phosphorylated}

Reaction 58: Phosphorylation
HCLS1 → HCLS1 {phosphorylated}

Reaction 59: Phosphorylation
LYN → LYN {phosphorylated}
Catalyst: LYN
References, PMID: 8666899, 7722458, 9687520

Reaction 60: Phosphorylation
JUN → JUN {phosphorylated}

Reaction 61: Phosphorylation
JAK1 → JAK1 {phosphorylated} [cytoplasm]

Reaction 62: Phosphorylation
JAK2 → JAK2 {phosphorylated} [cytoplasm]
Catalyst: JAK2
References, PMID: 7602114

Reaction 63: Phosphorylation
CBL → CBL {phosphorylated}

Reaction 64: Phosphorylation
MAP2K2 → MAP2K2 {phosphorylated}
Catalyst: MAP2K2
References, PMID: 7722458

Reaction 65: Phosphorylation
RAF1 → RAF1 {phosphorylated}

Reaction 66: Phosphorylation
MAPK14 → MAPK14 {phosphorylated}

Reaction 67: Phosphorylation
APS (SH2B2) → APS (SH2B2) {phosphorylated}

Reaction 68: Phosphorylation
SYK → SYK {phosphorylated} [cytoplasm]

Reaction 69: Phosphorylation
PTPN11 → PTPN11 {phosphorylated}

Reaction 70: Phosphorylation
NFKBIA → NFKBIA {phosphorylated}

Reaction 71: Phosphorylation
JAK2 → JAK2 {phosphorylated} [cytoplasm]

Reaction 72: Phosphorylation
BTK → BTK {phosphorylated} [cytoplasm]
Catalyst: BTK
References, PMID: 7525847, 9326643

Reaction 73: Phosphorylation
GSK3B → GSK3B {phosphorylated}

Reaction 74: Phosphorylation
FOXO3 → FOXO3 {phosphorylated} [Nucleus]

Reaction 75: Phosphorylation
PIK3R1 → PIK3R1 {phosphorylated}

Reaction 76: Phosphorylation
CRKL → CRKL {phosphorylated}

Reaction 77: Phosphorylation
CSF2RB → CSF2RB {phosphorylated} [plasma membrane]
Catalyst: LYN
References, PMID: 11823534

Reaction 78: Phosphorylation
RPS6KA1 → RPS6KA1 {phosphorylated}

Reaction 79: Phosphorylation
PIK3R2 → PIK3R2 {phosphorylated}

Reaction 80: Phosphorylation
STAT3 → STAT3 {phosphorylated}

Reaction 81: Phosphorylation
ATF2 → ATF2 {phosphorylated}

Reaction 82: Phosphorylation
GSK3A → GSK3A {phosphorylated}

Reaction 83: Ubiquitination
CSF2RB → CSF2RB {ubiquitinated lysine}

Reaction 84: Phosphorylation
IL5RA → IL5RA {phosphorylated} [plasma membrane]
Catalyst: LYN
References, PMID: 11823534

Reaction 85: Phosphorylation
CRKL → CRKL {phosphorylated}

Reaction 86: Phosphorylation
STAT1 → STAT1 {phosphorylated}

Genes (59): AKT1, ALOX5, ATF2, BAX, BTK, CBL, CRKL, CSF2RB, CTNNB1, DNM2, ELK1, FOXO3, GRB2, GSK3A, GSK3B, HCK, HCLS1, HRAS, IL2RB, IL5, IL5RA, JAK1, JAK2, JUN, LYN, MAP2K2, MAPK1, MAPK14, MAPK3, NFKB1, NFKBIA, PIK3CG, PIK3R1, PIK3R2, PLA2G4A, PRKCB, PRKCD, PTK2B, PTPN11, PTPN6, RACK1, RAF1, RAPGEF1, RPS6KA1, SDCBP, SH2B2, SHC1, SHC2, SOCS1, SOS1, SOX4, STAT1, STAT3, STAT5A, STAT5B, SYK, UNC119, VAV1, YWHAZ